NFE2L2 regulating MDR associated enzymes

Organism: Homo sapiens
Source: Reactome R-HSA-9818032

Parent pathway: Nuclear events mediated by NFE2L2

Subpathway representing multi-drug resistance (MDR) gene regulated by NFE2L2 (NRF2). These MDR-related genes are known to play a role in Drug resistance. For example, ABCF2 have a role in Cisplatin resistance in ovarian cancer (Bao et al, 2017). Similarly ABCC1 (MRP1), ABCC3 and ABCG2 also have a role in multiple drug resistance (Cole et al,2014; Zeng et al,1999; Mo et al, 2012).
PMID: 25281745, 28112439, 22509477, 10606242

Steps (the source gives no order; links and order are inferred where one step's product is used by another):

(1) AcK-NFE2L2 binds the ABCC1 gene
The promoter of ABCC1 (MRP1) contains two ARE sites occupied by NFE2L2 which is confirmed through ChIP and induced its expression under oxidative stress conditions (Ji et al, 2013)
Equation: ABCC1 gene + MAFK + p-AcK-NFE2L2:CREBBP, EP300 -> NFE2L2:ABCC1 gene complex
Location: nucleoplasm
Where:
  p-AcK-NFE2L2:CREBBP, EP300 = complex of p-AcK-NFE2L2, CBP/p300
  p-AcK-NFE2L2 = any of p-S,T-18 AcK-NFE2L2, p-S40-18 AcK-NFE2L2
  p-S,T-18 AcK-NFE2L2: with O-phospho-L-serine, O-phospho-L-threonine, N6-acetyl-L-lysine at 438, N6-acetyl-L-lysine at 443, N6-acetyl-L-lysine at 445, N6-acetyl-L-lysine at 462, N6-acetyl-L-lysine at 472, N6-acetyl-L-lysine at 487, N6-acetyl-L-lysine at 506, N6-acetyl-L-lysine at 508, N6-acetyl-L-lysine at 516, N6-acetyl-L-lysine at 518, N6-acetyl-L-lysine at 533, N6-acetyl-L-lysine at 536, N6-acetyl-L-lysine at 538, N6-acetyl-L-lysine at 541, N6-acetyl-L-lysine at 543, N6-acetyl-L-lysine at 548, N6-acetyl-L-lysine at 554, N6-acetyl-L-lysine at 555
  p-S40-18 AcK-NFE2L2: with O-phospho-L-serine at 40, N6-acetyl-L-lysine at 438, N6-acetyl-L-lysine at 443, N6-acetyl-L-lysine at 445, N6-acetyl-L-lysine at 462, N6-acetyl-L-lysine at 472, N6-acetyl-L-lysine at 487, N6-acetyl-L-lysine at 506, N6-acetyl-L-lysine at 508, N6-acetyl-L-lysine at 516, N6-acetyl-L-lysine at 518, N6-acetyl-L-lysine at 533, N6-acetyl-L-lysine at 536, N6-acetyl-L-lysine at 538, N6-acetyl-L-lysine at 541, N6-acetyl-L-lysine at 543, N6-acetyl-L-lysine at 548, N6-acetyl-L-lysine at 554, N6-acetyl-L-lysine at 555
  CBP/p300 = any of CREBBP, EP300
  NFE2L2:ABCC1 gene complex = complex of ABCC1 gene, MAFK, p-AcK-NFE2L2:CREBBP, EP300
PMID: 23667609
Follows, from another pathway: CREBBP, EP300 acetylates NFE2L2 (in Nuclear events mediated by NFE2L2)
Leads to: step 2

(2) NFE2L2 dependent ABCC1 expression
NFE2L2 regulated ABCC1 (MRP1) in small cell lung cancer which plays role in multidrug resistance (Ji et al, 2013)
Equation: ABCC1 gene [nucleoplasm] -> ABCC1 [plasma membrane]
Positive regulators: NFE2L2:ABCC1 gene complex [nucleoplasm] (active unit: p-AcK-NFE2L2:CREBBP, EP300)
PMID: 23667609

(3) AcK-NFE2L2 binds the ABCG2 gene
A detailed promoter analysis using luciferase reporter assays showed that ARE at -431 to -420 bp is critical for the NFE2L2-mediated expression in lung cancer cells. Electrophoretic mobility shift assays and chromatin immunoprecipitation assays revealed that NFE2L2 interacts with the ABCG2 ARE element at -431 to -420 bp in vitro and in vivo (Singh et al, 2010)
Equation: ABCG2 gene + MAFK + p-AcK-NFE2L2:CREBBP, EP300 -> NFE2L2:ABCG2 gene complex
Location: nucleoplasm
Where:
  NFE2L2:ABCG2 gene complex = complex of ABCG2 gene, MAFK, p-AcK-NFE2L2:CREBBP, EP300
PMID: 20682644
Follows, from another pathway: CREBBP, EP300 acetylates NFE2L2 (in Nuclear events mediated by NFE2L2)
Leads to: step 4

(4) NFE2L2 dependent ABCG2 expression
Expression of ABCG2 (BCRP) is regulated by NFE2L2 in cancer cells that confer side population and chemoresistance phenotype (Singh et al, 2010)
Equation: ABCG2 gene [nucleoplasm] -> HC-ABCG2 [plasma membrane]
Positive regulators: NFE2L2:ABCG2 gene complex [nucleoplasm] (active unit: p-AcK-NFE2L2:CREBBP, EP300)
Where:
  HC-ABCG2: with L-cystine (cross-link) at 603
PMID: 20682644

(5) AcK-NFE2L2 binds the ABCC3 gene
ABCC3 is under transcriptional control of NFE2L2 and contains a functional antioxidant response element within the eighth intron of the human ABCC3 gene. The same has been confirmed through ChIP and Pull-down assay (Canet et al, 2015; Pellegatta et al, 2019)
Equation: ABCC3 gene + MAFK + p-AcK-NFE2L2:CREBBP, EP300 -> NEF2L2:ABCC3gene complex
Location: nucleoplasm
Where:
  NEF2L2:ABCC3gene complex = complex of ABCC3 gene, MAFK, p-AcK-NFE2L2:CREBBP, EP300
PMID: 25349122, 31771235
Follows, from another pathway: CREBBP, EP300 acetylates NFE2L2 (in Nuclear events mediated by NFE2L2)
Leads to: step 6

(6) NFE2L2 dependent ABCC3 expression
ABCC3 is under transcriptional control of NFE2L2 and contains a functional antioxidant response element within the eighth intron of the human ABCC3 gene (Canet et al, 2015; Pellegatta et al, 2019). It plays a significant role in multidrug resistance.
Equation: ABCC3 gene [nucleoplasm] -> ABCC3 [plasma membrane]
Positive regulators: NEF2L2:ABCC3gene complex [nucleoplasm] (active unit: p-AcK-NFE2L2:CREBBP, EP300)
PMID: 25349122, 31771235

(7) AcK-NFE2L2 binds the ABCF2 gene
ABCF2 is an NFE2L2 target gene that contains a functional ARE sequence in the promoter which is confirmed through ChIP assay in Human Ovarian cancer cell-lines (Bao et al, 2017).
Equation: ABCF2 gene + MAFK + p-AcK-NFE2L2:CREBBP, EP300 -> NFE2L2:ABCF2 gene complex
Location: nucleoplasm
Where:
  NFE2L2:ABCF2 gene complex = complex of ABCF2 gene, MAFK, p-AcK-NFE2L2:CREBBP, EP300
PMID: 28112439
Follows, from another pathway: CREBBP, EP300 acetylates NFE2L2 (in Nuclear events mediated by NFE2L2)
Leads to: step 8

(8) NFE2L2 dependent ABCF2 expression
ABCF2 is an NFE2L2 target gene that contains a functional ARE sequence in the promoter which is confirmed through ChIP assay in Human Ovarian cancer cell lines. It has role in Cisplatin resistance (Bao et al, 2017)
Equation: ABCF2 gene [nucleoplasm] -> ABCF2 [plasma membrane]
Positive regulators: NFE2L2:ABCF2 gene complex [nucleoplasm] (active unit: p-AcK-NFE2L2:CREBBP, EP300)
PMID: 28112439

Genes (8): ABCC1, ABCC3, ABCF2, ABCG2, CREBBP, EP300, MAFK, NFE2L2